Reactions of EC class 4.2.1 outside named pathways (BKMS-react)

1. cyanate + HCO3- + 2 H+ = NH3 + 2 CO2
   enzyme: cyanase (EC 4.2.1.104)
   note: natural substrates
   ids: MetaCyc RXN-12893; BRENDA BR22825
2. D-glutamate = 5-oxo-D-proline + H2O
   enzyme: D-glutamate cyclase (EC 4.2.1.48)
   note: natural substrates
   ids: KEGG R01583; MetaCyc D-GLUTAMATE-CYCLASE-RXN; BRENDA BR3397
3. L-serine + pyrazole = 3-(pyrazol-1-yl)-L-alanine + H2O
   enzyme: pyrazolylalanine synthase (EC 4.2.1.50)
   note: natural substrates
   ids: KEGG R02378; MetaCyc PYRAZOLYLALANINE-SYNTHASE-RXN; BRENDA BR430
4. (R)-10-Hydroxystearate = oleate + H2O
   enzyme: oleate hydratase (EC 4.2.1.53)
   note: natural substrates
   ids: KEGG R02813; MetaCyc OLEATE-HYDRATASE-RXN; SABIO-RK 2681; BRENDA BR431
5. 5alpha-Ergosta-7,22-diene-3beta,5-diol = ergosterol + H2O
   enzyme: 5alpha-Hydroxysteroid dehydratase (EC 4.2.1.62)
   note: natural substrates
   ids: KEGG R03675; MetaCyc 5-ALPHA-HYDROXYSTEROID-DEHYDRATASE-RXN; BRENDA BR440
6. D-Fuconate = 2-dehydro-3-deoxy-D-fuconate + H2O
   enzyme: galactonate dehydratase (EC 4.2.1.6); D-fuconate dehydratase (EC 4.2.1.67)
   note: natural substrates
   ids: KEGG R03671; MetaCyc D-FUCONATE-HYDRATASE-RXN; BRENDA BR443
7. Protoaphin aglucone = xanthoaphin + H2O
   enzyme: protoaphin-aglucone dehydratase (cyclizing) (EC 4.2.1.73)
   note: multi-step reaction; natural substrates, multi-step reaction
   ids: KEGG R03742; MetaCyc 4.2.1.73-RXN; BRENDA BR450
8. a medium-chain (3S)-3-hydroxyacyl-CoA = a medium-chain trans-2-enoyl-CoA + H2O
   enzyme: medium-chain-enoyl-CoA hydratase (EC 4.2.1.74)
   note: natural substrates, generic
   ids: MetaCyc RXN-23155; BRENDA BR451
9. 16alpha-Hydroxyprogesterone = 16,17-didehydroprogesterone + H2O
   enzyme: 16alpha-hydroxyprogesterone dehydratase (EC 4.2.1.98)
   note: natural substrates
   ids: KEGG R04166; MetaCyc 4.2.1.98-RXN; BRENDA BR470
10. inulobiose = bis-D-fructose 2',1:2,1'-dianhydride + H2O
   enzyme: difructose-anhydride-I synthase (EC 4.2.1.179)
   note: natural substrates
   ids: KEGG R03685,R06161; MetaCyc DIFRUCTOSE-ANHYDRIDE-SYNTHASE-RXN; BRENDA BR48198
11. scytalone = 1,3,8-trihydroxynaphthalene + H2O
   enzyme: scytalone dehydratase (EC 4.2.1.94)
   note: natural substrates
   ids: KEGG R02907; MetaCyc SCYTALONE-DEHYDRATASE-RXN; BRENDA BR48343
12. 7alpha,12alpha-Dihydroxy-3-oxochol-4-en-24-oyl-CoA <=> 12alpha-Hydroxy-3-oxochola-4,6-dien-24-oyl-CoA + H2O
   enzyme: bile-acid 7alpha-dehydratase (EC 4.2.1.106)
   note: natural substrates
   ids: MetaCyc BA7DEHYDRA-RXN; BRENDA BR48716
13. 1,5-anhydro-D-fructose = 2-hydroxy-2-(hydroxymethyl)-2H-pyran-3(6H)-one + H2O
   enzyme: aldos-2-ulose dehydratase (EC 4.2.1.110)
   note: natural substrates
   ids: MetaCyc RXN-14306; BRENDA BR48771
14. (R)-2-hydroxybutane-1,2,4-tricarboxylate = (1R,2S)-1-hydroxybutane-1,2,4-tricarboxylate
   enzyme: methanogen homoaconitase (EC 4.2.1.114)
   note: natural substrates
   ids: MetaCyc RXN-13722; BRENDA BR49013
15. (9Z,11E,13S)-13-hydroperoxy-9,11-octadecadienoate = (9Z,11E)-12-[(1Z)-hex-1-en-1-yloxy]dodeca-9,11-dienoic acid + H2O
   enzyme: omega5(Z)-etheroleic acid synthase (EC 4.2.1.B5); etheroleic acid synthase (EC 4.2.1.B8);  (EC 4.2.1.M20)
   note: natural substrates
   ids: MetaCyc RXN-19664; BRENDA BR49337
16. 13(S)-HpOTre = (11Z)-etherolenate + H2O
   enzyme: (11Z)-etheroleic acid synthase (EC 4.2.1.B6);  (EC 4.2.1.M21)
   note: natural substrates
   ids: MetaCyc RXN-19666; BRENDA BR49339
17. lupan-3beta,20-diol = (3S)-2,3-epoxy-2,3-dihydrosqualene + H2O
   enzyme: lupan-3beta,20-diol synthase (EC 4.2.1.128)
   note: natural substrates
   ids: MetaCyc RXN-12338; BRENDA BR49649
18. 1,1'-dihydroxy-1,1',2,2'-tetrahydrolycopene = 1-hydroxy-1,2-dihydrolycopene + H2O
   enzyme: carotenoid 1,2-hydratase (EC 4.2.1.131)
   note: natural substrates
   ids: MetaCyc RXN-12722; BRENDA BR49812
19. (+)-beta-caryophyllene + H2O = (+)-caryolan-1-ol
   enzyme: (+)-caryolan-1-ol synthase (EC 4.2.1.138)
   note: natural substrates
   ids: MetaCyc RXN-12775; BRENDA BR49841
20. (8R,9Z,12Z)-8-hydroperoxyoctadeca-9,12-dienoate = (5S,8R,9Z,12Z)-5,8-dihydroxyoctadeca-9,12-dienoate
   enzyme: hydroperoxide dehydratase (EC 4.2.1.92)
   note: natural substrates
   ids: MetaCyc RXN-12757; BRENDA BR49958
21. (2R,3S)-3-isopropylmalate = (2S)-2-isopropylmalate
   enzyme: 3-isopropylmalate dehydratase (EC 4.2.1.33)
   note: natural substrates
   ids: MetaCyc RXN-13163; BRENDA BR50204
22. sporulenol = tetraprenyl-beta-curcumene + H2O
   enzyme: sporulenol synthase (EC 4.2.1.137); onoceroid synthase (EC 4.2.1.B20)
   note: natural substrates
   ids: MetaCyc RXN-13335; BRENDA BR50330
23. a (4R)-4,2'-dihydroxyisoflavan = a pterocarpan + H2O
   enzyme: pterocarpan synthase (EC 4.2.1.139)
   note: natural substrates
   ids: MetaCyc RXN-18748; BRENDA BR50497
24. (2S,3S)-3-hydroxyarginine = (2S,3R)-capreomycidine + H2O
   enzyme: capreomycidine synthase (EC 4.2.1.145)
   note: natural substrates
   ids: KEGG R09364; MetaCyc RXN-14636; BRENDA BR50716
25. carbon disulfide + 2 H2O = CO2 + 2 hydrogen sulfide
   enzyme: carbonic anhydrase (EC 4.2.1.1)
   note: natural substrates
   ids: MetaCyc RXN-14638; SABIO-RK 14361; BRENDA BR50719
26. bacterioruberin = bisanhydrobacterioruberin + 2 H2O
   enzyme: bisanhydrobacterioruberin hydratase (EC 4.2.1.161)
   note: natural substrates
   ids: MetaCyc RXN-16711; BRENDA BR51279
27. 3-(methylsulfanyl)acryloyl-CoA + 2 H2O = acetaldehyde + methanethiol + CoA + CO2
   enzyme: (methylthio)acryloyl-CoA hydratase (EC 4.2.1.155)
   note: natural substrates
   ids: MetaCyc RXN-12573; BRENDA BR51311
28. L-altarate = 5-dehydro-4-deoxy-D-glucarate + H2O
   enzyme: L-talarate dehydratase (EC 4.2.1.156); galactarate dehydratase (EC 4.2.1.42)
   note: natural substrates
   ids: MetaCyc RXN-16224; BRENDA BR51423
29. galactarate = (2S,3R)-2,3-dihydroxy-5-oxohexanedioate + H2O
   enzyme: galactarate dehydratase (D-threo-forming) (EC 4.2.1.158)
   note: natural substrates
   ids: MetaCyc RXN-16458; BRENDA BR51424
30. 2-(hydroxyphosphonoylmethyl)malate = 2-(phosphinatomethylidene)butanedioate + H2O
   enzyme: phosphinomethylmalate isomerase (EC 4.2.1.166)
   note: natural substrates
   ids: MetaCyc RXN-17527; BRENDA BR51658
31. 2-(phosphinatomethylidene)butanedioate + H2O = 3-(hydroxyphosphonoylmethyl)malate
   enzyme: phosphinomethylmalate isomerase (EC 4.2.1.166)
   note: natural substrates
   ids: MetaCyc RXN-17528; BRENDA BR51659
32. GDP-4-dehydro-alpha-D-rhamnose + L-glutamate = GDP-4-dehydro-3,6-dideoxy-alpha-D-mannose + 2-oxoglutarate + NH3
   enzyme: GDP-4-dehydro-6-deoxy-alpha-D-mannose 3-dehydratase (EC 4.2.1.168)
   note: natural substrates
   ids: MetaCyc RXN-17514; BRENDA BR51779
33. a 2-[(omega-methylsulfanyl)alkyl]malate = a 2-[(omega-methylsulfanyl)alkyl]maleate + H2O
   enzyme: 2-(omega-methylthio)alkylmalate dehydratase (EC 4.2.1.170)
   note: natural substrates, generic
   ids: MetaCyc RXN-18194; BRENDA BR51904
34. a 3-[(omega-methylsulfanyl)alkyl]malate = a 2-[(omega-methylsulfanyl)alkyl]maleate + H2O
   enzyme: 2-(omega-methylthio)alkylmalate dehydratase (EC 4.2.1.170)
   note: natural substrates, generic
   ids: MetaCyc RXN-18195; BRENDA BR51905
35. cis-3-hydroxy-L-proline = 1-pyrroline-2-carboxylate + H2O
   enzyme: cis-L-3-hydroxyproline dehydratase (EC 4.2.1.171)
   note: natural substrates
   ids: MetaCyc RXN-18503; BRENDA BR51995
36. trans-4-hydroxy-L-proline = (S)-1-pyrroline-5-carboxylate + H2O
   enzyme: trans-4-hydroxy-L-proline dehydratase (EC 4.2.1.172)
   note: natural substrates
   ids: MetaCyc RXN-18502; BRENDA BR52194
37. ent-8alpha-hydroxylabd-13-en-15-yl diphosphate = geranylgeranyl diphosphate + H2O
   enzyme: ent-8alpha-hydroxylabd-13-en-15-yl diphosphate synthase (EC 4.2.1.173)
   note: natural substrates
   ids: MetaCyc RXN-18891; BRENDA BR52195
38. peregrinol diphosphate = geranylgeranyl diphosphate + H2O
   enzyme: peregrinol diphosphate synthase (EC 4.2.1.174)
   note: natural substrates
   ids: MetaCyc RXN-18975; BRENDA BR52196
39. ethylene glycol = acetaldehyde + H2O
   enzyme: propanediol dehydratase (EC 4.2.1.28); glycerol dehydratase (EC 4.2.1.30)
   note: natural substrates
   ids: MetaCyc RXN-21079; SABIO-RK 11366; BRENDA BS18714
40. propionitrile + H2O = propionic acid amide
   enzyme: nitrile hydratase (EC 4.2.1.84)
   note: natural substrates
   ids: MetaCyc RXN-14725; BRENDA BS363318
41. n-butyronitrile + H2O = n-butyric acid amide
   enzyme: nitrile hydratase (EC 4.2.1.84)
   note: natural substrates
   ids: MetaCyc RXN-14726; BRENDA BS363319
42. (12R)-HpETE = (5Z,9E,14Z)-(8R,11R,12R)-8-hydroxy-11,12-epoxyicosa-5,9,14-trienoate
   enzyme: hydroperoxy icosatetraenoate dehydratase (EC 4.2.1.152); hydroperoxide dehydratase (EC 4.2.1.92)
   note: natural substrates
   ids: MetaCyc RXN-14952; BRENDA BS363385
43. (2E)-2-decenoyl-CoA + H2O = (3R)-3-hydroxydecanoyl-CoA
   enzyme: 3alpha,7alpha,12alpha-trihydroxy-5beta-cholest-24-enoyl-CoA hydratase (EC 4.2.1.107); enoyl-CoA hydratase 2 (EC 4.2.1.119); enoyl-CoA hydratase (EC 4.2.1.17)
   note: natural substrates
   ids: MetaCyc RXN-14805; SABIO-RK 9673; BRENDA BS395058
44. 4-hydroxybutanoyl-CoA = but-3-enoyl-CoA + H2O
   enzyme: 4-hydroxybutanoyl-CoA dehydratase (EC 4.2.1.120)
   note: natural substrates
   ids: KEGG R05337; MetaCyc RXN-20447; BRENDA BS403853
45. (9Z,11E,13S)-13-hydroperoxy-9,11-octadecadienoate = (9Z,11Z)-12-[(1E)-hex-1-en-1-yloxy]dodeca-9,11-dienoic acid + H2O
   enzyme: (11Z)-etheroleic acid synthase (EC 4.2.1.B6);  (EC 4.2.1.M21)
   note: natural substrates
   ids: MetaCyc RXN-19665; BRENDA BS407621
46. (9Z,11E,13S,15Z)-13-hydroperoxy-9,11,15-octadecatrienoate = (9Z,11E)-12-[(1E,3Z)-hexa-1,3-dien-1-yloxy]dodeca-9,11-dienoate + H2O
   enzyme: etheroleic acid synthase (EC 4.2.1.B8); colneleic acid/etheroleic acid synthase (EC 4.2.1.B9);  (EC 4.2.1.M18)
   note: natural substrates
   ids: KEGG R07871; MetaCyc RXN-19662; BRENDA BS407622
47. (9Z,11E,13S,15Z)-13-hydroperoxy-9,11,15-octadecatrienoate = (9Z,11E)-12-[(1Z,3Z)-hexa-1,3-dien-1-yloxy]dodeca-9,11-dienoic acid + H2O
   enzyme: omega5(Z)-etheroleic acid synthase (EC 4.2.1.B5); (11Z)-etheroleic acid synthase (EC 4.2.1.B6); etheroleic acid synthase (EC 4.2.1.B8);  (EC 4.2.1.M20)
   note: natural substrates
   ids: MetaCyc RXN-19663; BRENDA BS407624
48. 1-hydroxyneurosporene + H2O = 1,1'-dihydroxyneurosporene
   enzyme: carotenoid 1,2-hydratase (EC 4.2.1.131)
   note: natural substrates
   ids: MetaCyc RXN-12723; BRENDA BS416011
49. D-glucosone = cortalcerone + H2O
   enzyme: aldos-2-ulose dehydratase (EC 4.2.1.110)
   note: natural substrates
   ids: MetaCyc RXN-16610; BRENDA BS420543
50. (8S)-HpETE = (5Z,11Z,14Z)-(8S,9S,10R)-10-hydroxy-8,9-epoxyicosa-5,11,14-trienoate
   enzyme: hydroperoxy icosatetraenoate dehydratase (EC 4.2.1.152)
   note: natural substrates
   ids: MetaCyc RXN-14953; BRENDA BS429100
51. (8R)-HpETE = 8-oxo-ETE + H2O
   enzyme: hydroperoxy icosatetraenoate dehydratase (EC 4.2.1.152)
   note: natural substrates
   ids: MetaCyc RXN-14944; BRENDA BS429524
52. linoleic acid + H2O = 10-hydroxy-12(Z)-octadecenoic acid
   enzyme: oleate hydratase (EC 4.2.1.53)
   note: natural substrates
   ids: MetaCyc RXN-22219; BRENDA BS430359
53. 7alpha-Hydroxy-3-oxochol-4-en-24-oyl-CoA <=> 3-Oxochola-4,6-dien-24-oyl-CoA + H2O
   enzyme: bile-acid 7alpha-dehydratase (EC 4.2.1.106)
   note: natural substrates
   ids: MetaCyc RXN-17401; BRENDA BS432639
54. Citramalyl-CoA = itaconyl-CoA + H2O
   enzyme: itaconyl-CoA hydratase (EC 4.2.1.56)
   note: natural substrates
   ids: KEGG R02490; BRENDA BR434
55. an aliphatic amide = a nitrile + H2O
   enzyme: nitrile hydratase (EC 4.2.1.84)
   note: general reaction (see R04020, R05379 and R07854); general reaction (see R04020, R05379, R05596, R07780 and R07854); natural substrates, generic
   ids: KEGG R02826,R02828; BRENDA BR48333
56. 4-hydroxy-2-oxohexanoate = (2Z,4Z)-2-hydroxyhexa-2,4-dienoate + H2O
   enzyme: 2-hydroxyhexa-2,4-dienoate hydratase (EC 4.2.1.132)
   note: natural substrates
   ids: BRENDA BR50067
57. beta-chloro-L-Ala + H2O = pyruvate + Cl- + NH4+
   enzyme: tryptophan synthase (EC 4.2.1.20)
   note: unclear reaction; natural substrates
   ids: KEGG R01032; SABIO-RK 1320; BRENDA BS1311
58. citrate = isocitrate
   enzyme: aconitate hydratase (EC 4.2.1.3)
   note: two-step reaction (see R01325+R01900); natural substrates
   ids: KEGG R01324; SABIO-RK 272; BRENDA BS18704
59. (3Z)-2-keto-4-carboxy-3-hexenedioate + H2O = 4-carboxy-4-hydroxy-2-oxoadipate
   enzyme: 2-oxopent-4-enoate hydratase (EC 4.2.1.80); 4-oxalomesaconate hydratase (EC 4.2.1.83)
   note: natural substrates
   ids: KEGG R04781; BRENDA BS444507
60. 12(S)-HPETE <=> 12-OxoETE + H2O
   enzyme: hydroperoxy icosatetraenoate dehydratase (EC 4.2.1.152)
   note: natural substrates
   ids: MetaCyc RXN-14942
61. 12(R)-HPETE <=> 12-OxoETE + H2O
   enzyme: hydroperoxy icosatetraenoate dehydratase (EC 4.2.1.152)
   note: natural substrates
   ids: MetaCyc RXN-14943
62. (R)-(Homo)2-citrate <=> (-)-threo-Iso(homo)2-citrate
   enzyme: methanogen homoaconitase (EC 4.2.1.114)
   note: natural substrates
   ids: MetaCyc RXN-22592
63. (R)-(Homo)3-citrate <=> (-)-threo-Iso(homo)3-citrate
   enzyme: methanogen homoaconitase (EC 4.2.1.114)
   note: natural substrates
   ids: MetaCyc RXN-22593
64. L-Idarate <=> 5-Dehydro-4-deoxy-D-glucarate + H2O
   enzyme: glucarate dehydratase (EC 4.2.1.40)
   note: natural substrates
   ids: SABIO-RK 8031; BRENDA BS18718
65. (3R)-3-Hydroxyacyl-CoA <=> cis-2,3-Dehydroacyl-CoA + H2O
   enzyme: enoyl-CoA hydratase (EC 4.2.1.17)
   note: natural substrates, generic
   ids: KEGG R03224
66. 3-Phospho-D-erythronate <=> Phosphoenol-4-deoxy-3-tetrulosonate + H2O
   enzyme: phosphopyruvate hydratase (EC 4.2.1.11)
   note: natural substrates
   ids: KEGG R04206
67. 2-Hydroxyhepta-2,4-dienedioate + H2O <=> 4-Hydroxy-2-oxo-heptanedioate
   enzyme:  (EC 4.2.1)
   note: natural substrates
   ids: KEGG R04895
68. L-Serine + Selenohomocysteine <=> L-Selenocystathionine + H2O
   enzyme: cystathionine beta-synthase (EC 4.2.1.22)
   note: multi-step reaction; natural substrates, multi-step reaction
   ids: KEGG R04942
69. 16alpha-Hydroxypregnenolone <=> 16,17-Didehydropregnenolone + H2O
   enzyme: 16alpha-hydroxyprogesterone dehydratase (EC 4.2.1.98)
   note: natural substrates
   ids: KEGG R05174
70. (4E)-2-Oxohexenoic acid + H2O <=> 4-Hydroxy-2-oxohexanoic acid
   enzyme: 2-oxopent-4-enoate hydratase (EC 4.2.1.80)
   note: XylJ; natural substrates
   ids: KEGG R05297
71. 6-Hydroxycyclohex-1-ene-1-carbonyl-CoA + H2O <=> 2,6-Dihydroxycyclohexane-1-carbonyl-CoA
   enzyme:  (EC 4.2.1)
   note: natural substrates
   ids: KEGG R05602
72. (3S)-3-Hydroxyacyl-CoA <=> (3E)-3-Enoyl-CoA + H2O
   enzyme: enoyl-CoA hydratase (EC 4.2.1.17)
   note: natural substrates, generic
   ids: KEGG R07314
73. 3-Hydroxyglutaryl-[acp] methyl ester <=> Enoylglutaryl-[acp] methyl ester + H2O
   enzyme: 3-hydroxyacyl-[acyl-carrier-protein] dehydratase (EC 4.2.1.59)
   note: natural substrates
   ids: 
74. dTDP-4-oxo-alpha-D-xylose <=> dTDP-4-oxo-2-deoxy-alpha-D-pentos-2-ene + H2O
   enzyme:  (EC 4.2.1)
   note: natural substrates
   ids: 
75. Bacteriochlorophyllide d <=> 3-Vinyl bacteriochlorophyllide d + H2O
   enzyme: 3-vinyl bacteriochlorophyllide d 31-hydratase (EC 4.2.1.169)
   note: natural substrates
   ids: 
76. 8-Ethyl-12-methyl-3-vinylbacteriochlorophyllide d + H2O <=> 8-Ethyl-12-methylbacteriochlorophyllide d
   enzyme: 3-vinyl bacteriochlorophyllide d 31-hydratase (EC 4.2.1.169)
   note: natural substrates
   ids: 
77. 8,12-Diethyl-3-vinylbacteriochlorophyllide d + H2O <=> 8,12-Diethylbacteriochlorophyllide d
   enzyme: 3-vinyl bacteriochlorophyllide d 31-hydratase (EC 4.2.1.169)
   note: natural substrates
   ids: 
78. primary aliphatic amide = aliphatic nitrile + H2O
   enzyme: nitrile hydratase (EC 4.2.1.84)
   note: natural substrates
   ids: MetaCyc NITRILE-HYDRATASE-RXN
79. (3R,7Z,10Z,13Z,16Z,19Z)-3-hydroxydocosa-7,10,13,16,19-pentaenoyl-[acp] = docosapentaenoyl-2-enoyl [acp] + H2O
   enzyme: 3-hydroxyacyl-[acyl-carrier-protein] dehydratase (EC 4.2.1.59)
   note: natural substrates
   ids: MetaCyc RXN-13009
80. (2E)-2-hydroxypenta-2,4-dienoate + H2O = (S)-4-hydroxy-2-oxopentanoate
   enzyme:  (EC 4.2.1)
   note: natural substrates
   ids: MetaCyc RXN-13458
81. citrate = D-threo-isocitrate
   enzyme: aconitate hydratase (EC 4.2.1.3)
   note: natural substrates
   ids: MetaCyc RXN-14047
82. 3-hydroxyisovaleryl-CoA = (E)-2-methylcrotonoyl-CoA + H2O
   enzyme: enoyl-CoA hydratase (EC 4.2.1.17)
   note: natural substrates
   ids: MetaCyc RXN-14266
83. (15R)-HpETE = 15-oxo-ETE + H2O
   enzyme: hydroperoxy icosatetraenoate dehydratase (EC 4.2.1.152)
   note: natural substrates
   ids: MetaCyc RXN-14941
84. (8S)-HpETE = 8-oxo-ETE + H2O
   enzyme: hydroperoxy icosatetraenoate dehydratase (EC 4.2.1.152)
   note: natural substrates
   ids: MetaCyc RXN-14945
85. scalarane-17alpha-19-diol = all-trans-geranylfarnesol + H2O
   enzyme:  (EC 4.2.1)
   note: natural substrates
   ids: MetaCyc RXN-15755
86. hnu + preluffariellolide A = all-trans-geranylfarnesol + H2O
   enzyme:  (EC 4.2.1)
   note: natural substrates, generic
   ids: MetaCyc RXN-15756
87. 17(E)-cheilanthenediol = all-trans-geranylfarnesol + H2O
   enzyme:  (EC 4.2.1)
   note: natural substrates
   ids: MetaCyc RXN-15758
88. 14betaH-scalarane-17alpha-19-diol = all-trans-geranylfarnesol + H2O
   enzyme:  (EC 4.2.1)
   note: natural substrates
   ids: MetaCyc RXN-15759
89. (3R,5Z)-3-hydroxy-tetradec-5-enoyl-[acp] = 3-cis-5-cis-tetradeca-3,5-dienoyl-[acp] + H2O
   enzyme:  (EC 4.2.1)
   note: natural substrates
   ids: MetaCyc RXN-16617
90. homo-UWM6 = homo-prejadomycin + H2O
   enzyme:  (EC 4.2.1)
   note: natural substrates
   ids: MetaCyc RXN-16844
91. 3-(1-hydroxyethyl) chlorophyllide d = 3-vinyl chlorophyllide d + H2O
   enzyme: 3-vinyl bacteriochlorophyllide d 31-hydratase (EC 4.2.1.169)
   note: natural substrates
   ids: MetaCyc RXN-17450
92. 2,3,4-saturated (3R)-3-hydroxyacyl-CoA = cis-2-enoyl-CoA + H2O
   enzyme: enoyl-CoA hydratase (EC 4.2.1.17)
   note: natural substrates, generic
   ids: MetaCyc RXN-17475
93. 2-hydroxyisobutyramide = 2-hydroxy-2-methylpropanenitrile + H2O
   enzyme: nitrile hydratase (EC 4.2.1.84)
   note: natural substrates
   ids: MetaCyc RXN-17609
94. (S)-3-hydroxy-(11Z)-octadecenoyl-CoA = (2E,11Z)-octadecenoyl-CoA + H2O
   enzyme: enoyl-CoA hydratase (EC 4.2.1.17)
   note: natural substrates
   ids: MetaCyc RXN-17785
95. (S)-3-hydroxy-(9Z)-hexadecenoyl-CoA = (2E,9Z)-hexadecenoyl-CoA + H2O
   enzyme: enoyl-CoA hydratase (EC 4.2.1.17)
   note: natural substrates
   ids: MetaCyc RXN-17789
96. (S)-3-hydroxy-(7Z)-tetradecenoyl-CoA = (2E,7Z)-tetradecenoyl-CoA + H2O
   enzyme: enoyl-CoA hydratase (EC 4.2.1.17)
   note: natural substrates
   ids: MetaCyc RXN-17793
97. (S)-3-hydroxy-(5Z)-dodecenoyl-CoA = (2E,5Z)-dodecenoyl-CoA + H2O
   enzyme: medium-chain-enoyl-CoA hydratase (EC 4.2.1.74)
   note: natural substrates
   ids: MetaCyc RXN-17797
98. 2-[(omega-methylsulfanyl)alkyl]malate = 3-[(omega-methylsulfanyl)alkyl]malate
   enzyme: 2-(omega-methylthio)alkylmalate dehydratase (EC 4.2.1.170)
   note: natural substrates, generic
   ids: MetaCyc RXN-18196
99. 3-hydroxymeromycolyl-[acp] with a chain length larger than 46 = trans-Delta2-meromycolyl-[acp] with a chain length larger than 46 + H2O
   enzyme:  (EC 4.2.1.M2)
   note: natural substrates
   ids: MetaCyc RXN-18470
100. 3-hydroxymeromycolyl-[acp] with a chain length between 24 and 45 = trans-Delta2-meromycolyl-[acp] with a chain length between 24 and 45 + H2O
   enzyme:  (EC 4.2.1.M1)
   note: natural substrates
   ids: MetaCyc RXN-18472
101. (3S,4R)-7,2'-dihydroxy-4'-methoxyisoflavanol = (+)-medicarpin + H2O
   enzyme: pterocarpan synthase (EC 4.2.1.139)
   note: natural substrates
   ids: MetaCyc RXN-18736
102. 3'-(beta-D-glucopyranosyl)-2'-hydroxy-beta-oxodihydrochalcone = flavone-6C-glucoside + H2O + H+
   enzyme:  (EC 4.2.1.M14)
   note: natural substrates
   ids: MetaCyc RXN-18754
103. 3'-(beta-D-glucopyranosyl)-2'-hydroxy-beta-oxodihydrochalcone = flavone-8C-glucoside + H2O + H+
   enzyme:  (EC 4.2.1.M14)
   note: natural substrates
   ids: MetaCyc RXN-18755
104. (3S)-3,4-dihydroxybutanoyl-CoA = 4-hydroxycrotonyl-CoA + H2O
   enzyme: enoyl-CoA hydratase (EC 4.2.1.17)
   note: natural substrates
   ids: MetaCyc RXN-21223
105. (3S)-3-hydroxy-2-methylacyl-CoA = (2E)-2-methyl-2-enoyl-CoA + H2O
   enzyme: enoyl-CoA hydratase (EC 4.2.1.17)
   note: natural substrates, generic
   ids: MetaCyc RXN-21755
106. L-glutamyl-[tRNAGlu] + [protein]-serine = tRNAglu + [protein]-2-aminoprop-2-enoate + L-glutamate + H+
   enzyme:  (EC 4.2.1)
   note: natural substrates, nucleotide, protein
   ids: MetaCyc RXN-22989
107. L-glutamyl-[tRNAGlu] + [protein]-L-threonine = tRNAglu + L-glutamate + [protein]-dehydrobutyrine + H+
   enzyme:  (EC 4.2.1)
   note: natural substrates, nucleotide, protein
   ids: MetaCyc RXN-22993
108. glyoxal + H2O = glycolate + H+
   enzyme:  (EC 4.2.1)
   note: natural substrates
   ids: MetaCyc RXN0-7173
109. N-acetyl-alpha-neuraminate = 2,7-anhydro-alpha-N-acetylneuraminate + H2O
   enzyme:  (EC 4.2.1)
   note: natural substrates
   ids: MetaCyc RXN0-7367
110. N-acetyl-alpha-neuraminate = 2-deoxy-2,3-dehydro-N-acetylneuraminate + H2O
   enzyme:  (EC 4.2.1)
   note: natural substrates
   ids: MetaCyc RXN0-7368
111. 3-deoxyachilleol A = (+)-ambrein
   enzyme: onoceroid synthase (EC 4.2.1.B20)
   note: natural substrates
   ids: BRENDA BS429151
112. 2-amino-2,3-dimethylbutyronitrile + H2O = 2-amino-2,3-dimethylbutyramide
   enzyme: nitrile hydratase (EC 4.2.1.84)
   note: natural substrates
   ids: BRENDA BS415551
113. (9R)-hydroperoxy-(10E,12Z,15Z)-octadecatrienoic acid = 9-hydroxy-10-oxo-(12Z,15Z)-octadecadienoic acid
   enzyme: hydroperoxide dehydratase (EC 4.2.1.92)
   note: natural substrates
   ids: BRENDA BS429101
114. 8alpha-hydroxypolypoda-13,17,21-triene = onoceranoxide + 14beta-hydroxyonocera-8(26)-ene
   enzyme: onoceroid synthase (EC 4.2.1.B20)
   note: natural substrates, polymer
   ids: BRENDA BS444187
115. 8alpha-hydroxypolypoda-13,17,21-triene = onoceranoxide + ((1R,2R,4aS,8aS)-2,5,5,8a-tetramethyl-1-{2-[(1S,4aS,8aS)-5,5,8a-trimethyl-2-methylidenedecahydronaphthalen-1-yl]ethyl}decahydronaphthalen-2-ol
   enzyme: onoceroid synthase (EC 4.2.1.B20)
   note: natural substrates, polymer
   ids: BRENDA BS429166
116. 3-vinyl-8-isobutyl-12-ethyl-bacteriochlorophyllide d + H2O = (31RS)3-(1-hydroxyethyl) bacteriochlorophyllide d
   enzyme: chlorophyllide a 31-hydratase (EC 4.2.1.165); 3-vinyl bacteriochlorophyllide d 31-hydratase (EC 4.2.1.169)
   note: natural substrates
   ids: BRENDA BS444166
117. a 3-(1-hydroxyethyl) bacteriochlorophyllide d = a 3-vinyl bacteriochlorophyllide d + H2O
   enzyme: 3-vinyl bacteriochlorophyllide d 31-hydratase (EC 4.2.1.169)
   note: natural substrates
   ids: BRENDA BR51903
118. 3-vinyl-8,12-diethyl-bacteriochlorophyllide d + H2O = (31R)-(1-hydroxyethyl)-8,12-diethyl-bacteriochlorophyllide d
   enzyme: chlorophyllide a 31-hydratase (EC 4.2.1.165); 3-vinyl bacteriochlorophyllide d 31-hydratase (EC 4.2.1.169)
   note: natural substrates
   ids: BRENDA BS436887
119. 3-vinyl-8-ethyl-12-methyl-bacteriochlorophyllide d + H2O = (31R)-(1-hydroxyethyl)-8-ethyl-12-methyl-bacteriochlorophyllide d
   enzyme: chlorophyllide a 31-hydratase (EC 4.2.1.165); 3-vinyl bacteriochlorophyllide d 31-hydratase (EC 4.2.1.169)
   note: natural substrates
   ids: BRENDA BS436888
120. mesaconyl-C1-CoA = (2R,3S)-2-methyl-3-hydroxysuccinyl-C1-CoA + H2O
   enzyme: 2-methylfumaryl-CoA hydratase (EC 4.2.1.148)
   note: natural substrates
   ids: BRENDA BS444367
121. 2-fluorocyclohexa-1,5-diene-1-carbonyl-CoA + H2O = 2-fluoro-6-hydroxycyclohexa-1-ene-1-carbonyl-CoA
   enzyme: cyclohexa-1,5-dienecarbonyl-CoA hydratase (EC 4.2.1.100)
   note: natural substrates
   ids: BRENDA BS444146
122. bacteriochlorophyllide g + H2O = 3-(1-hydroxyethyl) bacteriochlorophyllide g
   enzyme: chlorophyllide a 31-hydratase (EC 4.2.1.165)
   note: natural substrates
   ids: BRENDA BS444163
123. 3-vinyl bacteriochlorophyllide c + H2O = (31RS)3-(1-hydroxyethyl) bacteriochlorophyllide c
   enzyme: chlorophyllide a 31-hydratase (EC 4.2.1.165)
   note: natural substrates
   ids: BRENDA BS444160
124. 3-vinyl bacteriochlorophyllide c + H2O = (31S)-3-(1-hydroxyethyl) bacteriochlorophyllide c
   enzyme: 3-vinyl bacteriochlorophyllide d 31-hydratase (EC 4.2.1.169)
   note: natural substrates
   ids: BRENDA BS444161
125. 6-fluorocyclohexa-1,5-diene-1-carbonyl-CoA + H2O = 6-fluoro-6-hydroxycyclohexa-1-ene-1-carbonyl-CoA
   enzyme: cyclohexa-1,5-dienecarbonyl-CoA hydratase (EC 4.2.1.100)
   note: natural substrates
   ids: BRENDA BS444178
126. (R)-scytalone = 1,3,8-trihydroxynaphthalene + H2O
   enzyme: vermelone dehydratase (EC 4.2.1.B29)
   note: natural substrates
   ids: BRENDA BS444120
127. GDP-2-[(2S,3S,6R)-5-imino-6-methyloxan-3-ol] + H2O = GDP-4-dehydro-3,6-dideoxy-alpha-D-mannose + NH3
   enzyme: GDP-4-dehydro-6-deoxy-alpha-D-mannose 3-dehydratase (EC 4.2.1.168)
   note: natural substrates
   ids: BRENDA BR51782
128. 3-vinyl-8-propyl-12-ethyl-bacteriochlorophyllide d + H2O = (3RS)3-(1-hydroxyethyl)-8-propyl-12-ethyl-bacteriochlorophyllide d
   enzyme: chlorophyllide a 31-hydratase (EC 4.2.1.165); 3-vinyl bacteriochlorophyllide d 31-hydratase (EC 4.2.1.169)
   note: natural substrates
   ids: BRENDA BS444167
129. 3-vinyl bacteriochlorophyllide d + H2O = (3RS)-3-(1-hydroxyethyl) bacteriochlorophyllide d
   enzyme: chlorophyllide a 31-hydratase (EC 4.2.1.165); 3-vinyl bacteriochlorophyllide d 31-hydratase (EC 4.2.1.169)
   note: natural substrates
   ids: BRENDA BS444162
130. (8R)-hydroperoxylinoleic acid + H2O = (8R,11S)-dihydroxylinoleic acid
   enzyme: hydroperoxide dehydratase (EC 4.2.1.92)
   note: natural substrates
   ids: BRENDA BS415496
131. geranylgeranyl diphosphate + H2O = ent-(13E)-8alpha-hydroxylabd-13-en-15-yl diphosphate
   enzyme: copal-8-ol diphosphate hydratase (EC 4.2.1.133)
   note: natural substrates
   ids: BRENDA BS444329
132. (5S)-HPETE = (7R)-hydroxy-(5S,6S)-epoxyeicosa-(8Z,11Z,14Z)-trienoic acid + H2O
   enzyme: hydroperoxy icosatetraenoate dehydratase (EC 4.2.1.152)
   note: natural substrates
   ids: BRENDA BS429097
133. 3-hydroxybenzonitrile + H2O = 3-hydroxybenzamide
   enzyme: nitrile hydratase (EC 4.2.1.84)
   note: natural substrates
   ids: BRENDA BS415563
134. 4-N-acetyl-L-2,4-diaminobutanoate = L-ectoine + H2O
   enzyme: ectoine synthase (EC 4.2.1.108)
   note: natural substrates
   ids: BRENDA BS378394
135. (R)-propane-1,2-diol = propanal + H2O
   enzyme: propanediol dehydratase (EC 4.2.1.28); glycerol dehydratase (EC 4.2.1.30)
   note: natural substrates
   ids: BRENDA BS429112
136. meso-galactarate = 2-dehydro-3-deoxy-D-glucarate + H2O
   enzyme: galactarate dehydratase (EC 4.2.1.42)
   note: natural substrates
   ids: BRENDA BS429152
137. (R)-mandelonitrile + H2O = (R)-mandelamide
   enzyme: nitrile hydratase (EC 4.2.1.84)
   note: natural substrates
   ids: BRENDA BS444119
138. (S)-mandelonitrile + H2O = (S)-mandelamide
   enzyme: nitrile hydratase (EC 4.2.1.84)
   note: natural substrates
   ids: BRENDA BS444125
139. (6R)-6-(L-erythro-1,2-dihydroxypropyl)-5,6,7,8-tetrahydro-4a-hydroxypterin = (6R)-6-(L-erythro-1,2-dihydroxypropyl)-7,8-dihydro-6H-pterin + H2O
   enzyme: 4a-hydroxytetrahydrobiopterin dehydratase (EC 4.2.1.96)
   note: natural substrates
   ids: BRENDA BS368325
140. 2 lycopene + H2O = 1-hydroxylycopene + 1,1'-dihydroxylycopene
   enzyme: carotenoid 1,2-hydratase (EC 4.2.1.131)
   note: natural substrates
   ids: BRENDA BS444135
141. D-idarate = L-glucarate
   enzyme: glucarate dehydratase (EC 4.2.1.40)
   note: natural substrates
   ids: BRENDA BS429231
142. (9S)-hydroperoxy-(10E,12Z)-octadecadienoic acid = (9S,10)-epoxy-(10Z,12Z)-octadecadienoic acid + H2O
   enzyme: hydroperoxide dehydratase (EC 4.2.1.92)
   note: natural substrates
   ids: BRENDA BS429102
143. feruloyl-CoA + H2O = 3-(4-hydroxy-3-methoxyphenyl)propanoyl-CoA
   enzyme: enoyl-CoA hydratase (EC 4.2.1.17)
   note: natural substrates
   ids: BRENDA BS444317
144. 2 (9Z,11E,13S)-13-hydroperoxy-9,11-octadecadienoate = (9Z,11E)-12-[(1Z)-hex-1-en-1-yloxy]dodeca-9,11-dienoic acid + (9Z,11Z)-12-[(1E)-hex-1-en-1-yloxy]dodeca-9,11-dienoic acid + 2 H2O
   enzyme: (11Z)-etheroleic acid synthase (EC 4.2.1.B6)
   note: natural substrates
   ids: BRENDA BR49338
145. isobutyronitrile + H2O = isobutyric acid amide
   enzyme: nitrile hydratase (EC 4.2.1.84)
   note: natural substrates
   ids: BRENDA BS363320
146. indole-3-nitrile + H2O = indole-3-acetamide
   enzyme: nitrile hydratase (EC 4.2.1.84)
   note: natural substrates
   ids: BRENDA BS429278
147. 13-hydroperoxylinoleic acid = (Z)-3-hexanal + 12-oxododecenoic acid
   enzyme: hydroperoxide dehydratase (EC 4.2.1.92)
   note: natural substrates
   ids: BRENDA BS429131
148. (9Z,11E,13S,15Z)-13-hydroperoxy-9,11,15-octadecatrienoic acid = (Z)-3-hexenal + 12-oxo-9-dodecenoic acid
   enzyme: hydroperoxide dehydratase (EC 4.2.1.92)
   note: natural substrates
   ids: BRENDA BS444113
149. glucosone = cortalcerone + H2O
   enzyme: aldos-2-ulose dehydratase (EC 4.2.1.110)
   note: natural substrates
   ids: BRENDA BS384788
150. myrcene + H2O = linalool
   enzyme: linalool dehydratase (EC 4.2.1.127)
   note: natural substrates
   ids: BRENDA BS410906
151. squalene + H2O = 8alpha-hydroxypolypoda-13,17,21-triene
   enzyme: onoceroid synthase (EC 4.2.1.B20)
   note: natural substrates, polymer
   ids: BRENDA BS429400
152. 2,2-dimethylcyclopropanecarbonitrile + H2O = 2,2-dimethylcyclopropanecarboxamide
   enzyme: nitrile hydratase (EC 4.2.1.84)
   note: natural substrates
   ids: BRENDA BS387077
153. acetate = 2-oxoethanal + H2O
   enzyme: D-lactate dehydratase (EC 4.2.1.130)
   note: natural substrates
   ids: BRENDA BS438126
154. (9Z,11E,13S)-13-hydroperoxy-9,11-octadecadienoic acid = hexanal + 12-oxo-9-dodecenoic acid
   enzyme: hydroperoxide dehydratase (EC 4.2.1.92)
   note: natural substrates
   ids: BRENDA BS444109
155. (9S,10E,12Z)-9-hydroperoxy-10,12-octadecadienoate = (8Z)-9-[(1E,3Z)-nona-1,3-dien-1-yloxy]non-8-enoic acid
   enzyme: (8Z)-colneleic acid synthase (EC 4.2.1.B7)
   note: natural substrates
   ids: BRENDA BR49340
156. (9R,10E,12Z)-9-hydroperoxy-10,12-octadecadienoic acid = (9R,10)-10-epoxy-(10Z,12Z)-octadecadienoic acid
   enzyme: hydroperoxide dehydratase (EC 4.2.1.92)
   note: natural substrates
   ids: BRENDA BS429104
157. 3-chlorobenzonitrile + H2O = 3-chlorobenzamide
   enzyme: nitrile hydratase (EC 4.2.1.84)
   note: natural substrates
   ids: BRENDA BS407982
158. 3-vinyl bacteriochlorophyllide a + H2O = (31RS)-3-(1-hydroxyethyl) bacteriochlorophyllide a
   enzyme: chlorophyllide a 31-hydratase (EC 4.2.1.165); 3-vinyl bacteriochlorophyllide d 31-hydratase (EC 4.2.1.169)
   note: natural substrates
   ids: BRENDA BS444158
159. 13-hydroperoxy-9,11-octadecadienoic acid = (10E,12Z)-12-[(3S)-3-methyl-3-propyloxiran-2-ylidene]dodec-10-enoic acid + H2O
   enzyme: hydroperoxide dehydratase (EC 4.2.1.92)
   note: natural substrates
   ids: BRENDA BS415531
160. 13-hydroperoxy-9,11-octadecadienoic acid = (10E,12Z)-13-[(2-hydroxypentan-2-yl)oxy]trideca-10,12-dienoic acid + H2O
   enzyme: hydroperoxide dehydratase (EC 4.2.1.92)
   note: natural substrates
   ids: BRENDA BS415532
161. uridinyl-tRNA = pseudouridinyl-tRNA
   enzyme: pseudouridylate synthase (EC 4.2.1.70)
   note: natural substrates, generic, nucleotide
   ids: BRENDA BS368312
162. linoleic acid = (Z)-3-nonenal + 9-oxononanoic acid
   enzyme: hydroperoxide dehydratase (EC 4.2.1.92)
   note: natural substrates
   ids: BRENDA BS429300
163. alpha-linolenic acid = (E,Z)-3,6-nonadienal + 9-oxononanoic acid
   enzyme: hydroperoxide dehydratase (EC 4.2.1.92)
   note: natural substrates
   ids: BRENDA BS429181
164. L-threonine + indole = (2S,3S)-beta-methyltryptophan + H2O
   enzyme: tryptophan synthase (indole-salvaging) (EC 4.2.1.122); tryptophan synthase (EC 4.2.1.20)
   note: natural substrates
   ids: BRENDA BS444354
165. (15S)-HPETE = (15S)HETE + H2O
   enzyme: hydroperoxy icosatetraenoate dehydratase (EC 4.2.1.152)
   note: natural substrates
   ids: BRENDA BS429081
166. tetraprenyl-alpha-curcumene + H2O = (1R,2R,4aS,4bR,6aS,10aS,10bR,12aS)-2,4b,7,7,10a,12a-hexamethyl-1-[(3R)-3-(4-methylphenyl)butyl]octadecahydrochrysen-2-ol
   enzyme: sporulenol synthase (EC 4.2.1.137)
   note: natural substrates
   ids: BRENDA BS429408
167. vermelone = 1,8-dihydroxynaphthalene + H2O
   enzyme: vermelone dehydratase (EC 4.2.1.B29)
   note: natural substrates
   ids: BRENDA BR52636
168. phenylitaconyl-CoA + H2O = 2-carboxymethyl-3-hydroxy-3-phenylpropionyl-CoA + H2O
   enzyme: (E)-benzylidenesuccinyl-CoA hydratase (EC 4.2.1.180)
   note: natural substrates
   ids: BRENDA BS461667
169. benzonitrile + hydroxylamine + H2O = benzohydroxamic acid + NH3
   enzyme: nitrile hydratase (EC 4.2.1.84)
   note: natural substrates
   ids: BRENDA BS415604
170. acetonitrile + H2O = acetamide
   enzyme: nitrile hydratase (EC 4.2.1.84)
   note: natural substrates
   ids: BRENDA BS363315
171. (12R)-hydroperoxyeicosatetraenoic acid = (8R)-hydroxy-(11R,12R)-epoxyeicosa-(5Z,9E,14Z)-trienoic acid + 12-oxoeicosatetraenoic acid
   enzyme: hydroperoxy icosatetraenoate dehydratase (EC 4.2.1.152)
   note: natural substrates
   ids: BRENDA BS429079
172. tetrahymanol = hopene + H2O
   enzyme: tetrahymanol synthase (hopene) (EC 4.2.1.B28)
   note: natural substrates
   ids: BRENDA BR52656
173. 2,3-dioxo-5-methylthio-1-phosphopentane + 4 H+ = 3-hydroxy-5-methyl-thio-pent-2-en-1-yl-phosphate + H2O
   enzyme: phosphopyruvate hydratase (EC 4.2.1.11)
   note: natural substrates
   ids: BRENDA BS380445
174. (Z)-2-butenoyl-CoA + H2O = (3R)-3-hydroxybutanoyl-CoA
   enzyme: enoyl-CoA hydratase (EC 4.2.1.17)
   note: natural substrates
   ids: BRENDA BS402300
175. N4-acetyl-L-2,4-diaminobutyrate = 2-methyl-1,4,5,6-tetrahydropyrimidine-4-carboxylic acid + H2O
   enzyme: ectoine synthase (EC 4.2.1.108)
   note: natural substrates
   ids: BRENDA BS398955
176. beta-D-fructofuranosyl-(2->1)-D-fructose = alpha-D-fructofuranose-beta-D-fructofuranose 2',1:2,3'-dianhydride + H2O
   enzyme: difructose-dianhydride-III synthase (EC 4.2.1.178)
   note: natural substrates
   ids: BRENDA BR53379
177. 2 UDP-N-acetylglucosamine = UDP-2-acetamido-2,6-dideoxy-beta-L-arabino-4-hexulose + UDP-2-acetamido-2,6-dideoxy-alpha-D-xylo-4-hexulose + 2 H2O
   enzyme: UDP-N-acetylglucosamine 4,6-dehydratase (configuration-inverting) (EC 4.2.1.115)
   note: natural substrates
   ids: BRENDA BS399111